Myh10: innate immunity interactions
Curated in InnateDB. Organism: Mus musculus.

- PBX1 interacts with Myh10 (physical association). two hybrid, PMID 12724421